Reaction: 13-heptacosanol = heptacosane
Not balanced or not checked.

The same reaction in each source database:
- ModelSEED: heptacosane = 13-heptacosanol

Names: RXNQT-4246.c

Source identifiers: ModelSEED rxn28939
MetaNetX MNXR178612
